Fire Retardancy and Dielectric Strength of Cyclotriphosphazene Compounds with Schiff Base and Ester Linking Units Attached to the Electron-Withdrawing Side Arm
PMC9611927
